Htr2a (MGI:MGI:109521)
GO-CAM causal activity model. Organism: Mus musculus.

Annotated activities:
- Htr2a has G protein-coupled serotonin receptor activity [sequence orthology: PMID 7582481]
- Htr2a acts causally upstream of or within positive regulation of glycolytic process [mutant phenotype: PMID 17408640]
- Htr2a acts causally upstream of or within protein localization to cytoskeleton (occurs in skeletal muscle tissue; primary input Pfkm) [direct assay: PMID 17720578]
- Htr2a acts causally upstream of or within positive regulation of peptidyl-tyrosine phosphorylation [mutant phenotype: PMID 17720578]
- Htr2a acts causally upstream of or within positive regulation of fat cell differentiation [mutant phenotype: PMID 20719859]
- Htr2a has protein tyrosine kinase activator activity; input Pfkm; occurs in skeletal muscle tissue [mutant phenotype: PMID 17720578]
- Htr2a has serotonin binding [sequence orthology: PMID 7582481]